Regulon: NagQ regulon
Species: Burkholderia phymatum STM815
Database: RegPrecise 3
Biological process: N-acetylglucosamine utilization
Effector: N-acetylglucosamine
Regulator family: GntR/Others
Regulator locus tag: Bphy_0292
Regulog: NagQ - Burkholderia
Regulator type: Transcription factor
Regulation mode: repressor
Size: 5 genes in 1 operons
Method: comparative genomics reconstruction; positions are relative to the first gene's start codon

Regulated operons:
Operon nagQ-nagA-nagB2-ptsI-nagE
  Site: TGGTATTATGGTGGTTAT at -81 (score 4.9)
  nagQ (Bphy_0292): Ttranscriptional regulator of N-Acetylglucosamine utilization, GntR family
  nagA (Bphy_0293): N-acetylglucosamine-6-phosphate deacetylase (EC 3.5.1.25)
  nagB2 (Bphy_0294): Glucosamine-6-phosphate deaminase [isomerizing], alternative (EC 3.5.99.6)
  ptsI (Bphy_0295): PTS system, glucose-specific IIA component (EC 2.7.1.69) / Phosphocarrier protein of PTS system / Phosphoenolpyruvate-protein phosphotransferase of PTS system (EC 2.7.3.9)
  nagE (Bphy_0296): PTS system, N-acetylglucosamine-specific IIA component (EC 2.7.1.69) / PTS system, N-acetylglucosamine-specific IIB component (EC 2.7.1.69) / PTS system, N-acetylglucosamine-specific IIC component (EC 2.7.1.69)
